Reaction class: C1y-C1z:*-O1a:C1x+C1y+C2b-C1x+C1y+C2b
KEGG reaction class RC01459 (atom-type changes at the reaction centre, the different atoms and the matched atoms)

## Substrate-product pairs
* Quinine / 3-Hydroxyquinine

## Reactions
* Quinine + [Reduced NADPH---hemoprotein reductase] + Oxygen <=> 3-Hydroxyquinine + [Oxidized NADPH---hemoprotein reductase] + H2O (R05727)
